# peptidyl-prolyl cis-trans isomerase NIMA-interacting 1
KEGG ortholog K09578
Symbol: PIN1
EC: 5.2.1.8

## Pathways
Viral life cycle - HIV-1 (map03250)
RIG-I-like receptor signaling pathway (map04622)

## Functional classification
KEGG Orthology (KO) > Brite Hierarchies > Protein families: genetic information processing > Transcription machinery
KEGG Orthology (KO) > Brite Hierarchies > Protein families: genetic information processing > Chaperones and folding catalysts
Enzymes > 5. Isomerases > 5.2  cis-trans-Isomerases > 5.2.1  cis-trans Isomerases (only sub-subclass identified to date) > 5.2.1.8  peptidylprolyl isomerase
Transcription machinery > Eukaryotic type > RNA polymerase II system > Other transcription-related factors > Transcription termination factor
Chaperones and folding catalysts > Protein folding catalysts > Peptidyl prolyl isomerase > Parvulin

## Genes in model organisms
Homo sapiens (human): PIN1
Mus musculus (house mouse): Pin1, Pin1rt1
Drosophila melanogaster (fruit fly): dod
Caenorhabditis elegans (nematode): pinn-1
Saccharomyces cerevisiae (budding yeast): ESS1
Arabidopsis thaliana (thale cress): PIN1AT
Rattus norvegicus (rat): Pin1
Danio rerio (zebrafish): pin1
Schizosaccharomyces pombe (fission yeast): pin1
Oryza sativa japonica (Japanese rice): 4337307, 9266162

## References
Lee TH et al. Death-associated protein kinase 1 phosphorylates Pin1 and inhibits its prolyl isomerase activity and cellular function. Mol Cell 42:147-59 (2011) doi:10.1016/j.molcel.2011.03.005
Huang HK et al. Isolation and characterization of the Pin1/Ess1p homologue in Schizosaccharomyces pombe. J Cell Sci 114:3779-88 (2001)
